Kinetic measurements of one enzymatic reaction
Spinacia oleracea: 3-oxoacyl-[acyl-carrier-protein] reductase (EC 1.1.1.100). Source: Purification and characterizations of beta-Ketoacyl-[acyl-carrier-protein] reductase, beta-hydroxyacyl-[acyl-carrier-protein] dehydrase, and enoyl-[acyl-carrier-protein] reductase from Spinacia oleracea leaves (PMID 6756317).
  reverse direction; tissue leaf; 25 °C; concentration(Acetoacetyl-[acp]) 0 to 1.5e-05 M, concentration(unknown compound) 0.0011 mg/ml, Km(Acetoacetyl-[acp]) 3.7e-06 M, Vmax 0.0002685 mol s^-1 g^-1, concentration(NADPH) 0.0002 M
  reverse direction; tissue leaf; 25 °C; Km(NADPH) 2.5e-05 M, concentration(Acetoacetyl-[acp]) 3e-05 M, concentration(unknown compound) 0.0011 mg/ml, concentration(NADPH) 0 to 0.00012 M

Reaction: NADP+ + (3R)-3-Hydroxybutanoyl-[acyl-carrier protein] <-> H+ + NADPH + Acetoacetyl-[acp] (SABIO-RK)
Pathways: Fatty acid biosynthesis; Fatty acid metabolism; Metabolic pathways
KEGG Reaction: R04533